Sodium Chloride (part 2 of 2)
Rattus norvegicus, Comparative Toxicogenomics Database, MeSH D012965

- NNC 711 affects the reaction [[Sodium Chloride deficiency results in increased hypotonic response] which results in increased secretion of gamma-Aminobutyric Acid], in Hippocampus (PMID 11512036)
- Sodium Chloride deficiency results in increased hypotonic response, in Hippocampus (PMID 11512036)
- [Sodium Chloride deficiency results in increased hypotonic response] which results in increased positive regulation of ERK1 and ERK2 cascade, in Hippocampus (PMID 11512036)
- [Sodium Chloride deficiency results in increased hypotonic response] which results in increased positive regulation of p38MAPK cascade, in Hippocampus (PMID 11512036)
- [Sodium Chloride deficiency results in increased hypotonic response] which results in increased positive regulation of phosphatidylinositol 3-kinase signaling, in Hippocampus (PMID 11512036)
- [Sodium Chloride deficiency results in increased hypotonic response] which results in increased secretion of Excitatory Amino Acid Agonists, in Hippocampus (PMID 11512036)
- [Sodium Chloride deficiency results in increased hypotonic response] which results in increased secretion of gamma-Aminobutyric Acid, in Hippocampus (PMID 11512036)
- [Sodium Chloride deficiency results in increased hypotonic response] which results in increased secretion of Taurine, in Hippocampus (PMID 11512036)
- Tetradecanoylphorbol Acetate promotes the reaction [[Sodium Chloride deficiency results in increased hypotonic response] which results in increased secretion of Excitatory Amino Acid Agonists], in Hippocampus (PMID 11512036)
- tyrphostin A23 inhibits the reaction [[Sodium Chloride deficiency results in increased hypotonic response] which results in increased secretion of Taurine], in Hippocampus (PMID 11512036)
- Wortmannin inhibits the reaction [[Sodium Chloride deficiency results in increased hypotonic response] which results in increased secretion of Taurine], in Hippocampus (PMID 11512036)
- NFAT5 protein affects the reaction [Sodium Chloride results in increased lactate dehydrogenase activity], in Osteoblasts, Cell Line, Extracellular Fluid (PMID 37992803)
- Sodium Chloride results in increased lactate dehydrogenase activity, in Osteoblasts, Cell Line, Extracellular Fluid (PMID 37992803)
- Diphenhydramine inhibits the reaction [[Sodium Citrate co-treated with Edetic Acid co-treated with Polysorbates co-treated with Sodium Chloride] results in increased leukocyte degranulation], in Skin, Mast Cells (PMID 7706905)
- IL1RN protein promotes the reaction [[Sodium Citrate co-treated with Edetic Acid co-treated with Polysorbates co-treated with Sodium Chloride] results in increased leukocyte degranulation], in Skin, Mast Cells (PMID 7706905)
- [Sodium Citrate co-treated with Edetic Acid co-treated with Polysorbates co-treated with Sodium Chloride] results in increased leukocyte degranulation, in Skin, Mast Cells (PMID 7706905)
- 1,10-phenanthroline promotes the reaction [[Flavin Mononucleotide co-treated with Sodium Chloride co-treated with Edetic Acid co-treated with ammonium ferrous sulfate co-treated with NADP metabolite co-treated with Enzymes and Coenzymes] results in increased lipid oxidation] (PMID 106178)
- 1,10-phenanthroline promotes the reaction [[[Flavin Mononucleotide co-treated with Sodium Chloride co-treated with Edetic Acid co-treated with ammonium ferrous sulfate co-treated with NADP metabolite co-treated with Enzymes and Coenzymes] results in increased lipid oxidation] which results in increased abundance of Malondialdehyde] (PMID 106178)
- 2,2'-Dipyridyl promotes the reaction [[Flavin Mononucleotide co-treated with Sodium Chloride co-treated with Edetic Acid co-treated with ammonium ferrous sulfate co-treated with NADP metabolite co-treated with Enzymes and Coenzymes] results in increased lipid oxidation] (PMID 106178)
- 2,2'-Dipyridyl promotes the reaction [[[Flavin Mononucleotide co-treated with Sodium Chloride co-treated with Edetic Acid co-treated with ammonium ferrous sulfate co-treated with NADP metabolite co-treated with Enzymes and Coenzymes] results in increased lipid oxidation] which results in increased abundance of Malondialdehyde] (PMID 106178)
- 4-aminophenol inhibits the reaction [[Flavin Mononucleotide co-treated with Sodium Chloride co-treated with Edetic Acid co-treated with ammonium ferrous sulfate co-treated with NADP metabolite co-treated with Enzymes and Coenzymes] results in increased lipid oxidation] (PMID 106178)
- 4-aminophenol inhibits the reaction [[[Flavin Mononucleotide co-treated with Sodium Chloride co-treated with Edetic Acid co-treated with ammonium ferrous sulfate co-treated with NADP metabolite co-treated with Enzymes and Coenzymes] results in increased lipid oxidation] which results in increased abundance of Malondialdehyde] (PMID 106178)
- alpha-Tocopherol inhibits the reaction [[Flavin Mononucleotide co-treated with Sodium Chloride co-treated with Edetic Acid co-treated with ammonium ferrous sulfate co-treated with NADP metabolite co-treated with Enzymes and Coenzymes] results in increased lipid oxidation] (PMID 106178)
- alpha-Tocopherol inhibits the reaction [[[Flavin Mononucleotide co-treated with Sodium Chloride co-treated with Edetic Acid co-treated with ammonium ferrous sulfate co-treated with NADP metabolite co-treated with Enzymes and Coenzymes] results in increased lipid oxidation] which results in increased abundance of Malondialdehyde] (PMID 106178)
- Aminopyrine inhibits the reaction [[Flavin Mononucleotide co-treated with Sodium Chloride co-treated with Edetic Acid co-treated with ammonium ferrous sulfate co-treated with NADP metabolite co-treated with Enzymes and Coenzymes] results in increased lipid oxidation] (PMID 106178)
- Aminopyrine inhibits the reaction [[[Flavin Mononucleotide co-treated with Sodium Chloride co-treated with Edetic Acid co-treated with ammonium ferrous sulfate co-treated with NADP metabolite co-treated with Enzymes and Coenzymes] results in increased lipid oxidation] which results in increased abundance of Malondialdehyde] (PMID 106178)
- aniline inhibits the reaction [[Flavin Mononucleotide co-treated with Sodium Chloride co-treated with Edetic Acid co-treated with ammonium ferrous sulfate co-treated with NADP metabolite co-treated with Enzymes and Coenzymes] results in increased lipid oxidation] (PMID 106178)
- aniline inhibits the reaction [[[Flavin Mononucleotide co-treated with Sodium Chloride co-treated with Edetic Acid co-treated with ammonium ferrous sulfate co-treated with NADP metabolite co-treated with Enzymes and Coenzymes] results in increased lipid oxidation] which results in increased abundance of Malondialdehyde] (PMID 106178)
- Benzphetamine inhibits the reaction [[Flavin Mononucleotide co-treated with Sodium Chloride co-treated with Edetic Acid co-treated with ammonium ferrous sulfate co-treated with NADP metabolite co-treated with Enzymes and Coenzymes] results in increased lipid oxidation] (PMID 106178)
- Benzphetamine inhibits the reaction [[[Flavin Mononucleotide co-treated with Sodium Chloride co-treated with Edetic Acid co-treated with ammonium ferrous sulfate co-treated with NADP metabolite co-treated with Enzymes and Coenzymes] results in increased lipid oxidation] which results in increased abundance of Malondialdehyde] (PMID 106178)
- Cadmium Chloride inhibits the reaction [[Flavin Mononucleotide co-treated with Sodium Chloride co-treated with Edetic Acid co-treated with ammonium ferrous sulfate co-treated with NADP metabolite co-treated with Enzymes and Coenzymes] results in increased lipid oxidation] (PMID 106178)
- Cadmium Chloride inhibits the reaction [[[Flavin Mononucleotide co-treated with Sodium Chloride co-treated with Edetic Acid co-treated with ammonium ferrous sulfate co-treated with NADP metabolite co-treated with Enzymes and Coenzymes] results in increased lipid oxidation] which results in increased abundance of Malondialdehyde] (PMID 106178)
- Calcium Chloride inhibits the reaction [[Flavin Mononucleotide co-treated with Sodium Chloride co-treated with Edetic Acid co-treated with ammonium ferrous sulfate co-treated with NADP metabolite co-treated with Enzymes and Coenzymes] results in increased lipid oxidation] (PMID 106178)
- Calcium Chloride inhibits the reaction [[[Flavin Mononucleotide co-treated with Sodium Chloride co-treated with Edetic Acid co-treated with ammonium ferrous sulfate co-treated with NADP metabolite co-treated with Enzymes and Coenzymes] results in increased lipid oxidation] which results in increased abundance of Malondialdehyde] (PMID 106178)
- calomel inhibits the reaction [[Flavin Mononucleotide co-treated with Sodium Chloride co-treated with Edetic Acid co-treated with ammonium ferrous sulfate co-treated with NADP metabolite co-treated with Enzymes and Coenzymes] results in increased lipid oxidation] (PMID 106178)
- calomel inhibits the reaction [[[Flavin Mononucleotide co-treated with Sodium Chloride co-treated with Edetic Acid co-treated with ammonium ferrous sulfate co-treated with NADP metabolite co-treated with Enzymes and Coenzymes] results in increased lipid oxidation] which results in increased abundance of Malondialdehyde] (PMID 106178)
- catechol inhibits the reaction [[Flavin Mononucleotide co-treated with Sodium Chloride co-treated with Edetic Acid co-treated with ammonium ferrous sulfate co-treated with NADP metabolite co-treated with Enzymes and Coenzymes] results in increased lipid oxidation] (PMID 106178)
- catechol inhibits the reaction [[[Flavin Mononucleotide co-treated with Sodium Chloride co-treated with Edetic Acid co-treated with ammonium ferrous sulfate co-treated with NADP metabolite co-treated with Enzymes and Coenzymes] results in increased lipid oxidation] which results in increased abundance of Malondialdehyde] (PMID 106178)
- cobaltous chloride inhibits the reaction [[Flavin Mononucleotide co-treated with Sodium Chloride co-treated with Edetic Acid co-treated with ammonium ferrous sulfate co-treated with NADP metabolite co-treated with Enzymes and Coenzymes] results in increased lipid oxidation] (PMID 106178)
- cobaltous chloride inhibits the reaction [[[Flavin Mononucleotide co-treated with Sodium Chloride co-treated with Edetic Acid co-treated with ammonium ferrous sulfate co-treated with NADP metabolite co-treated with Enzymes and Coenzymes] results in increased lipid oxidation] which results in increased abundance of Malondialdehyde] (PMID 106178)
- cupric chloride inhibits the reaction [[Flavin Mononucleotide co-treated with Sodium Chloride co-treated with Edetic Acid co-treated with ammonium ferrous sulfate co-treated with NADP metabolite co-treated with Enzymes and Coenzymes] results in increased lipid oxidation] (PMID 106178)
- cupric chloride inhibits the reaction [[[Flavin Mononucleotide co-treated with Sodium Chloride co-treated with Edetic Acid co-treated with ammonium ferrous sulfate co-treated with NADP metabolite co-treated with Enzymes and Coenzymes] results in increased lipid oxidation] which results in increased abundance of Malondialdehyde] (PMID 106178)
- Dithiothreitol inhibits the reaction [[Flavin Mononucleotide co-treated with Sodium Chloride co-treated with Edetic Acid co-treated with ammonium ferrous sulfate co-treated with NADP metabolite co-treated with Enzymes and Coenzymes] results in increased lipid oxidation] (PMID 106178)
- Dithiothreitol inhibits the reaction [[[Flavin Mononucleotide co-treated with Sodium Chloride co-treated with Edetic Acid co-treated with ammonium ferrous sulfate co-treated with NADP metabolite co-treated with Enzymes and Coenzymes] results in increased lipid oxidation] which results in increased abundance of Malondialdehyde] (PMID 106178)
- [Flavin Mononucleotide co-treated with Sodium Chloride co-treated with Edetic Acid co-treated with ammonium ferrous sulfate co-treated with NADP metabolite co-treated with Enzymes and Coenzymes] results in increased lipid oxidation (PMID 106178)
- [[Flavin Mononucleotide co-treated with Sodium Chloride co-treated with Edetic Acid co-treated with ammonium ferrous sulfate co-treated with NADP metabolite co-treated with Enzymes and Coenzymes] results in increased lipid oxidation] which results in increased abundance of Malondialdehyde (PMID 106178)
- Imipramine inhibits the reaction [[Flavin Mononucleotide co-treated with Sodium Chloride co-treated with Edetic Acid co-treated with ammonium ferrous sulfate co-treated with NADP metabolite co-treated with Enzymes and Coenzymes] results in increased lipid oxidation] (PMID 106178)
- Imipramine inhibits the reaction [[[Flavin Mononucleotide co-treated with Sodium Chloride co-treated with Edetic Acid co-treated with ammonium ferrous sulfate co-treated with NADP metabolite co-treated with Enzymes and Coenzymes] results in increased lipid oxidation] which results in increased abundance of Malondialdehyde] (PMID 106178)
- manganese chloride inhibits the reaction [[Flavin Mononucleotide co-treated with Sodium Chloride co-treated with Edetic Acid co-treated with ammonium ferrous sulfate co-treated with NADP metabolite co-treated with Enzymes and Coenzymes] results in increased lipid oxidation] (PMID 106178)
- manganese chloride inhibits the reaction [[[Flavin Mononucleotide co-treated with Sodium Chloride co-treated with Edetic Acid co-treated with ammonium ferrous sulfate co-treated with NADP metabolite co-treated with Enzymes and Coenzymes] results in increased lipid oxidation] which results in increased abundance of Malondialdehyde] (PMID 106178)
- Mercuric Chloride inhibits the reaction [[Flavin Mononucleotide co-treated with Sodium Chloride co-treated with Edetic Acid co-treated with ammonium ferrous sulfate co-treated with NADP metabolite co-treated with Enzymes and Coenzymes] results in increased lipid oxidation] (PMID 106178)
- Mercuric Chloride inhibits the reaction [[[Flavin Mononucleotide co-treated with Sodium Chloride co-treated with Edetic Acid co-treated with ammonium ferrous sulfate co-treated with NADP metabolite co-treated with Enzymes and Coenzymes] results in increased lipid oxidation] which results in increased abundance of Malondialdehyde] (PMID 106178)
- methylaniline inhibits the reaction [[Flavin Mononucleotide co-treated with Sodium Chloride co-treated with Edetic Acid co-treated with ammonium ferrous sulfate co-treated with NADP metabolite co-treated with Enzymes and Coenzymes] results in increased lipid oxidation] (PMID 106178)
- methylaniline inhibits the reaction [[[Flavin Mononucleotide co-treated with Sodium Chloride co-treated with Edetic Acid co-treated with ammonium ferrous sulfate co-treated with NADP metabolite co-treated with Enzymes and Coenzymes] results in increased lipid oxidation] which results in increased abundance of Malondialdehyde] (PMID 106178)
- NADP inhibits the reaction [[Flavin Mononucleotide co-treated with Sodium Chloride co-treated with Edetic Acid co-treated with ammonium ferrous sulfate co-treated with NADP metabolite co-treated with Enzymes and Coenzymes] results in increased lipid oxidation] (PMID 106178)
- NADP inhibits the reaction [[[Flavin Mononucleotide co-treated with Sodium Chloride co-treated with Edetic Acid co-treated with ammonium ferrous sulfate co-treated with NADP metabolite co-treated with Enzymes and Coenzymes] results in increased lipid oxidation] which results in increased abundance of Malondialdehyde] (PMID 106178)
- p-Chloromercuribenzoic Acid inhibits the reaction [[Flavin Mononucleotide co-treated with Sodium Chloride co-treated with Edetic Acid co-treated with ammonium ferrous sulfate co-treated with NADP metabolite co-treated with Enzymes and Coenzymes] results in increased lipid oxidation] (PMID 106178)
- p-Chloromercuribenzoic Acid inhibits the reaction [[[Flavin Mononucleotide co-treated with Sodium Chloride co-treated with Edetic Acid co-treated with ammonium ferrous sulfate co-treated with NADP metabolite co-treated with Enzymes and Coenzymes] results in increased lipid oxidation] which results in increased abundance of Malondialdehyde] (PMID 106178)
- Proadifen inhibits the reaction [[Flavin Mononucleotide co-treated with Sodium Chloride co-treated with Edetic Acid co-treated with ammonium ferrous sulfate co-treated with NADP metabolite co-treated with Enzymes and Coenzymes] results in increased lipid oxidation] (PMID 106178)
- Proadifen inhibits the reaction [[[Flavin Mononucleotide co-treated with Sodium Chloride co-treated with Edetic Acid co-treated with ammonium ferrous sulfate co-treated with NADP metabolite co-treated with Enzymes and Coenzymes] results in increased lipid oxidation] which results in increased abundance of Malondialdehyde] (PMID 106178)
- stannous sulfate inhibits the reaction [[Flavin Mononucleotide co-treated with Sodium Chloride co-treated with Edetic Acid co-treated with ammonium ferrous sulfate co-treated with NADP metabolite co-treated with Enzymes and Coenzymes] results in increased lipid oxidation] (PMID 106178)
- stannous sulfate inhibits the reaction [[[Flavin Mononucleotide co-treated with Sodium Chloride co-treated with Edetic Acid co-treated with ammonium ferrous sulfate co-treated with NADP metabolite co-treated with Enzymes and Coenzymes] results in increased lipid oxidation] which results in increased abundance of Malondialdehyde] (PMID 106178)
- Thymol inhibits the reaction [[Flavin Mononucleotide co-treated with Sodium Chloride co-treated with Edetic Acid co-treated with ammonium ferrous sulfate co-treated with NADP metabolite co-treated with Enzymes and Coenzymes] results in increased lipid oxidation] (PMID 106178)
- Thymol inhibits the reaction [[[Flavin Mononucleotide co-treated with Sodium Chloride co-treated with Edetic Acid co-treated with ammonium ferrous sulfate co-treated with NADP metabolite co-treated with Enzymes and Coenzymes] results in increased lipid oxidation] which results in increased abundance of Malondialdehyde] (PMID 106178)
- Uranyl Nitrate inhibits the reaction [[Flavin Mononucleotide co-treated with Sodium Chloride co-treated with Edetic Acid co-treated with ammonium ferrous sulfate co-treated with NADP metabolite co-treated with Enzymes and Coenzymes] results in increased lipid oxidation] (PMID 106178)
- Uranyl Nitrate inhibits the reaction [[[Flavin Mononucleotide co-treated with Sodium Chloride co-treated with Edetic Acid co-treated with ammonium ferrous sulfate co-treated with NADP metabolite co-treated with Enzymes and Coenzymes] results in increased lipid oxidation] which results in increased abundance of Malondialdehyde] (PMID 106178)
- Sodium Chloride inhibits the reaction [Deferoxamine inhibits the reaction [Iron results in increased membrane lipid catabolic process]], in Brain, Synaptosomes (PMID 3390189)
- Sodium Chloride results in increased negative regulation of gastric mucosal blood circulation, in Stomach (PMID 11567657)
- [Desoxycorticosterone co-treated with Sodium Chloride] results in increased negative regulation of heart rate, in Heart (PMID 33338514)
- [Desoxycorticosterone co-treated with Sodium Chloride] inhibits the reaction [Isoproterenol results in increased negative regulation of vasoconstriction], in Heart, Coronary Vessels (PMID 33338514)
- [Desoxycorticosterone Acetate co-treated with Sodium Chloride] results in decreased nitric oxide biosynthetic process, in Serum (PMID 26550192)
- [Ozone co-treated with Oxygen] inhibits the reaction [[Desoxycorticosterone Acetate co-treated with Sodium Chloride] results in decreased nitric oxide biosynthetic process], in Serum (PMID 26550192)
- Sodium Chloride results in increased phosphate ion transmembrane transporter activity, in Aorta, Muscle, Smooth, Vascular, Cells, Cultured (PMID 31886722)
- [Sodium Chloride results in increased phosphate ion transmembrane transporter activity] which results in increased uptake of Phosphates, in Aorta, Muscle, Smooth, Vascular, Cells, Cultured (PMID 31886722)
- [AGT protein co-treated with Sodium Chloride] results in increased positive regulation of blood pressure (PMID 27225954)
- Ketoprofen inhibits the reaction [[AGT protein co-treated with Sodium Chloride] results in increased positive regulation of blood pressure] (PMID 27225954)
- Cannabidiol inhibits the reaction [[Desoxycorticosterone co-treated with Sodium Chloride] inhibits the reaction [3-(2-hydroxy-4-(1,1-dimethylheptyl)phenyl)-4-(3-hydroxypropyl)cyclohexanol results in increased positive regulation of relaxation of cardiac muscle]], in Heart Ventricles (PMID 33338514)
- [Desoxycorticosterone co-treated with Sodium Chloride] inhibits the reaction [3-(2-hydroxy-4-(1,1-dimethylheptyl)phenyl)-4-(3-hydroxypropyl)cyclohexanol results in increased positive regulation of relaxation of cardiac muscle], in Heart Ventricles (PMID 33338514)
- [Desoxycorticosterone co-treated with Sodium Chloride] inhibits the reaction [Isoproterenol results in increased positive regulation of relaxation of cardiac muscle], in Heart Ventricles (PMID 33338514)
- [Desoxycorticosterone co-treated with Sodium Chloride] results in increased positive regulation of systemic arterial blood pressure, in Cardiovascular System (PMID 33338514)
- Cannabidiol inhibits the reaction [[Desoxycorticosterone co-treated with Sodium Chloride] results in increased positive regulation of unidimensional cell growth], in Heart Ventricles, Myocytes, Cardiac (PMID 33338514)
- [Desoxycorticosterone co-treated with Sodium Chloride] results in increased positive regulation of unidimensional cell growth, in Heart Ventricles, Myocytes, Cardiac (PMID 33338514)
- [Desoxycorticosterone co-treated with Sodium Chloride] inhibits the reaction [Carbachol results in increased positive regulation of vasoconstriction], in Heart, Coronary Vessels (PMID 33338514)
- [Desoxycorticosterone co-treated with Sodium Chloride] results in increased regulation of blood pressure, in Cardiovascular System (PMID 2369495, 3022083, 8335286)
- Rosiglitazone inhibits the reaction [Sodium Chloride results in increased regulation of blood pressure], in Cardiovascular System (PMID 19883672)
- Sodium Chloride results in increased regulation of blood pressure, in Cardiovascular System (PMID 17325658, 19883672)
- Sodium Chloride results in increased regulation of blood pressure, in Cerebrospinal Fluid (PMID 2804658)
- Simendan inhibits the reaction [Sodium Chloride results in increased regulation of organ growth], in Heart (PMID 17325658)
- Sodium Chloride results in increased regulation of organ growth, in Heart (PMID 17325658)
- [Desoxycorticosterone co-treated with Sodium Chloride] results in increased renal sodium excretion, in Kidney (PMID 11039)
- Sodium Chloride results in increased renal sodium excretion, in Urine (PMID 31569818)
- Sodium Chloride results in increased response to oxidative stress, in Myocytes, Cardiac (PMID 17325658)
- [AGT protein co-treated with Sodium Chloride] results in increased vasoconstriction (PMID 27225954)
- Ketoprofen inhibits the reaction [[AGT protein co-treated with Sodium Chloride] results in increased vasoconstriction] (PMID 27225954)
- [Sodium Chloride co-treated with Desoxycorticosterone] inhibits the reaction [Acetylcholine results in increased vasodilation], in Mesenteric Arteries (PMID 9353849)
- [Sodium Chloride co-treated with Desoxycorticosterone] inhibits the reaction [Adenosine Diphosphate results in increased vasodilation], in Mesenteric Arteries (PMID 9353849)
- [Sodium Chloride co-treated with Desoxycorticosterone] inhibits the reaction [Isoproterenol results in increased vasodilation], in Mesenteric Arteries (PMID 9353849)
- [Sodium Chloride co-treated with Desoxycorticosterone] inhibits the reaction [Nitroprusside results in increased vasodilation], in Mesenteric Arteries (PMID 9353849)
